# Lysine regulon

Organism: Shewanella denitrificans OS217
Source: RegPrecise 3
Regulator type: RNA regulatory element
Size: 2 genes in 2 operons
Method: comparative genomics reconstruction; positions are relative to the first gene's start codon

Regulated operons:
- lysW. Element: CCTTTATGGTAGAGG... at -262 (score 97.9). Genes: lysW (Sden_2537): Predicted lysine transporter, NhaC family.
- lysC. Element: GAGGCACAGAAGAGG... at -349 (score 84.1). Genes: lysC (Sden_2982): Aspartokinase (EC 2.7.2.4).

Biological process: Lysine biosynthesis
Effector: Lysine
Regulator family: RF00168
Regulog: Lysine - Shewanellaceae
